A KEGG ortholog group

## Functional classification
  KEGG Orthology (KO) > Brite Hierarchies > Protein families: metabolism > Glycosyltransferases
  Glycosyltransferases > Polysaccharide > Structural polysaccharide

This ortholog is xyloglucan galactosyltransferase MUR3.
KEGG ortholog K20888
Symbol: MUR3
EC: 2.4.1.-

## Genes in model organisms
  Arabidopsis thaliana (thale cress): AT1G68470, MUR3
  Oryza sativa japonica (Japanese rice): 4331596, 4331597, OJ1172F09.5, 4348808, 4348810, 4348811, 9267195, 9270842

## Cross-references
  CAZy: GT47

## References
  Madson M et al. The MUR3 gene of Arabidopsis encodes a xyloglucan galactosyltransferase that is evolutionarily related to animal exostosins. Plant Cell 15:1662-70 (2003) doi:10.1105/tpc.009837
